MNXR149600: R06505

Reaction: Megalomicin C2 (MNXM1103893) = Megalomicin A (MNXM738838)
Not balanced or not checked.
Compounds:
- Megalomicin C2 (MNXM1103893; chebi:29627), C49H86N2O17, charge 0, SMILES CCC(=O)O[C@H]1[C@H](C)O[C@@H](O[C@H]2[C@H](C)[C@@H](O[C@@H]3O[C@H](C)C[C@H](N(C)C)[C@H]3O)[C@](C)(O[C@H]3C[C@@H](N(C)C)[C@@H](O)[C@H](C)O3)C[C@@H](C)C(=O)[C@H](C)[C@@H](O)[C@](C)(O)[C@@H](CC)OC(=O)[C@@H]2C)C[C@@]1(C)OC(C)=O
- Megalomicin A (MNXM738838; chebi:29624), C44H80N2O15, charge 0, SMILES CC[C@H]1OC(=O)[C@H](C)[C@@H](O[C@H]2C[C@@](C)(O)[C@@H](O)[C@H](C)O2)[C@H](C)[C@@H](O[C@@H]2O[C@H](C)C[C@H](N(C)C)[C@H]2O)[C@](C)(O[C@H]2C[C@@H](N(C)C)[C@@H](O)[C@H](C)O2)C[C@@H](C)C(=O)[C@H](C)[C@@H](O)[C@]1(C)O

The same reaction in each source database:
- KEGG R06505: Megalomicin A <=> Megalomicin C2
- ModelSEED rxn04366 (R06505): Megalomicin A = Megalomicin C2
